Causal activity model. Organism: Danio rerio.

1. activity of vtg2 [mutant phenotype: PMID 37914813]
   is causally upstream of or within vitelline membrane formation [mutant phenotype: PMID 37914813]
Other statements:
- molecular_function
- vitelline membrane formation
- vtg2

Gene products: vtg2

Model: Vitelline membrane formation enabled by vtg2 Drer